Type: synthetic organic

Targets:
1. EP1 receptor [Ptger1] (agonist, full agonist; pKi 6.7; rat; PMID 9537820)
2. EP1 receptor [PTGER1] (agonist, full agonist; pKi 7.1-7.8; human; PMID 10634944, 11999132)
3. EP3 receptor [PTGER3] (agonist, full agonist; pEC50 8.4; human; PMID 9694973)
4. EP3 receptor [Ptger3] (agonist, full agonist; pKi 7.1; rat; EP3α isoform; PMID 9537820)
5. EP3 receptor [PTGER3] (agonist, full agonist; pKi 7.9; human; EP3-III isoform; PMID 10634944)
6. EP4 receptor [PTGER4] (agonist, full agonist; pKi 7.4; human; PMID 10952683)
7. FP receptor [PTGFR] (agonist, full agonist; pKi 7.1; human; PMID 10634944)

Ligand: enprostil